Ingenol
KEGG compound C09112

Properties:
- Formula: C20H28O5
- Exact mass: 348.1937
- Mol weight: 348.43

Classification:
- Phytochemical compounds > Terpenoids > Diterpenoids (C20) > Others

Cross-references:
- CAS: 30220-46-3
- PubChem: 11304
- ChEBI: 5922
- KNApSAcK: C00003439
- NIKKAJI: J315.813F
